Relations of Homo sapiens MEMO1 in Comparative Toxicogenomics Database, through Pathway Commons

MEMO1 is affected by ozone [PMID 35430440].